# dihydromonacolin L/monacolin L hydroxylase
KEGG ortholog K20980
Symbol: LOVA, CYP68R1
EC: 1.14.14.124, 1.14.14.125

Reactions catalysed:
* Dihydromonacolin L acid + Oxygen + [Reduced NADPH---hemoprotein reductase] <=> 3alpha-Hydroxy-3,5-dihydromonacolin L acid + [Oxidized NADPH---hemoprotein reductase] + H2O (R10791)
* 3alpha-Hydroxy-3,5-dihydromonacolin L acid <=> Monacolin L acid + H2O (R10792)
* Monacolin L acid + Oxygen + [Reduced NADPH---hemoprotein reductase] <=> Monacolin J acid + [Oxidized NADPH---hemoprotein reductase] + H2O (R10794)

Pathways:
* Biosynthesis of various other secondary metabolites (map00997)
* Metabolic pathways (map01100)
* Biosynthesis of secondary metabolites (map01110)

Modules:
* Lovastatin biosynthesis, malonyl-CoA => lovastatin acid (M00893)

Functional classification:
* KEGG Orthology (KO) > Brite Hierarchies > Protein families: metabolism > Cytochrome P450
* Enzymes > 1. Oxidoreductases > 1.14  Acting on paired donors, with incorporation or reduction of molecular oxygen > 1.14.14  With reduced flavin or flavoprotein as one donor, and incorporation of one atom of oxygen into the other donor > 1.14.14.124  dihydromonacolin L hydroxylase
* Enzymes > 1. Oxidoreductases > 1.14  Acting on paired donors, with incorporation or reduction of molecular oxygen > 1.14.14  With reduced flavin or flavoprotein as one donor, and incorporation of one atom of oxygen into the other donor > 1.14.14.125  monacolin L hydroxylase
* Cytochrome P450 > Cytochrome P450, fungi type > CYP68 family

Cross-references:
* COG: COG2124

References:
* Barriuso J et al. Double oxidation of the cyclic nonaketide dihydromonacolin L to monacolin J by a single cytochrome P450 monooxygenase, LovA. J Am Chem Soc 133:8078-81 (2011) doi:10.1021/ja201138v
